Candidate Homo sapiens genes, from OCR of the figure and alias matching: IL13, IL4, JAK1, STAT6, IL13RA2, IL13RA1
Candidate Mus musculus genes, from OCR of the figure and alias matching: Il13, Il4, Jak1, Stat6, Il13ra2, Il4ra, Il13ra1

Caption: IL-13 signaling mechanisms and associated host directed targets in the treatment of ulcerative colitis. IL-13 signals through the type II (IL-4Rα and IL-13Rα1) receptor complex and activates the JAK1/STAT6 pathway. In addition, IL-13 has also been shown to signal through IL-13Rα2, activating AP-1 to induce the secretion of TGF-β. This pathway is, in part dependent on the production of TNFα. Various drug targets have been directed at IL-13 including the IL-4Rα signaling pathway to block the immune response that mediate Th2-driven inflammatory diseases such as allergy and colitis. Drug treatments that were beneficial or improved disease outcome are depicted in green and treatments that were unsuccessful or exacerbated disease outcome are depicted in red (Rutgeerts et al., ; Wenzel et al., ; Levin and Shibolet, ; Reinisch et al., , ; Mannon and Reinisch, ; Sandborn et al., ; Verma et al., ; Colombel et al., ; Feagan et al., ; Danese et al., ; Palamides et al., ; Hoving et al., ; Popovic et al., ).
Paper: Targeting IL-13 as a Host-Directed Therapy Against Ulcerative Colitis. J. Claire Hoving. Front Cell Infect Microbiol. 2018;8:395. PMC6232290, F2
Pathway figure: IL-13 signaling mechanisms in the treatment of ulcerative colitis
